OBSL1: pathway-derived functional interactions
Reactome functional interaction network. Organism: Homo sapiens.

OBSL1 inhibits (-) [inhibition] BIRC5, RPS27A, UBA52, UBB, UBC.
OBSL1 is functionally linked, without direction, to [same complex, same reaction, shared input] CUL9, RBX1.
OBSL1 is functionally linked, without direction, to [same complex] CCDC8, CUL7.